EC 3.4.22.65: peptidase 1 (mite) (BRENDA) (part 1 of 3)
Reaction: broad endopeptidase specificity
Class: Hydrolases > Acting on peptide bonds (peptidases) > Cysteine endopeptidases
Synonyms: allergen Der f 1, allergen Der f1, allergen Der p, allergen Der p 1, allergen Der p1, CO1.073, Der f 1, Der f1, Der p 1, Der p 7, Der p1, dust mite allergen Der p 7, dust mite peptidase allergen Der p 1, house dust mite allergen, house dust mite allergens, major house dust mite allergen, mite allergen, mite major group 1 allergens, pro-Der f1, ProDer f 1, ProDer p 1

Pernas, M.; Sanchez-Ramos, I.; Sanchez-Monge, R.; Lombardero, M.; Arteaga, C.; Castanera, P.; Salcedo, G. Der p 1 and Der f 1, the highly related and major allergens from house dust mites, are differentially affected by a plant cystatin (2000), Clin. Exp. Allergy, 30, 972-978.
Organisms: Dermatophagoides farinae, Dermatophagoides pteronyssinus
Natural substrates and products: allergen from Dermatophagoides farinae [Dermatophagoides farinae]
Substrates and products: azocasein + H2O -> ? [Dermatophagoides pteronyssinus]; casein + H2O -> ? [Dermatophagoides farinae, Dermatophagoides pteronyssinus]; chestnut cystatin + H2O -> ? (specific proteolytic cleavage between Gly6 and Val7, giving rise to a noninhibitory processed protein. Not cleaved by Der f 1 from Dermatophygoides farinae) [Dermatophagoides pteronyssinus]
Inhibitors (-): chestnut cystatin (inhibits the enzyme and greatly increases the larval mortality) [Dermatophagoides farinae]; E-64 [Dermatophagoides farinae, Dermatophagoides pteronyssinus]; egg-white cystatin [Dermatophagoides farinae]; Der f1 from Dermatophagoides farinae is highly susceptible, Der p 1 from Dermatophagoides pteronyssinus is not affected by chestnut cystatin. Der p 1 inactivates chestnut chystatin by a specific proteolytic cleavage between Gly6 and Val7 [Dermatophagoides pteronyssinus]
Ki: 0.000031 mM for chestnut cystatin (pH 6.5, 30°C) [Dermatophagoides farinae]
KM: 0.017 mM for casein (pH 6.5, 37°C) [Dermatophagoides pteronyssinus]; 0.033 mM for casein (pH 6.5, 30°C) [Dermatophagoides farinae]

Takai, T.; Mineki, R.; Nakazawa, T.; Takaoka, M.; Yasueda, H.; Murayama, K.; Okumura, K.; Ogawa, H. Maturation of the activities of recombinant mite allergens Der p 1 and Der f 1, and its implication in the blockade of proteolytic activity (2002), FEBS Lett., 531, 265-272.
Organisms: Dermatophagoides farinae, Dermatophagoides pteronyssinus
Substrates and products: butyloxycarbonyl-Gln-Ala-Arg-4-methylcoumaryl-7-amide + H2O -> butyloxycarbonyl-Gln-Ala-Arg + 7-amino-4-methylcoumarin [Dermatophagoides pteronyssinus]
Post-translational modification: glycoprotein [Dermatophagoides farinae]; proteolytic modification (the proforms of Der p 1 and Der f1 differ in the N-terminal sequences) [Dermatophagoides farinae]; proteolytic modification (contribution of the N-terminal region of the Der p 1 prosequence including the N-glycosylation site, Asn(-65), on effective inhibition of proteolytic activity in pro-Der p 1) [Dermatophagoides pteronyssinus]
Variants: N52Q (mutant enzyme has no yeast-derived N-glycosylation) [Dermatophagoides pteronyssinus]
Subunits: x * 34000-45000, mature enzyme, SDS-PAGE [Dermatophagoides farinae]; x * 24000, mature mutant enzyme N52Q, SDS-PAGE under non-reducing conditions [Dermatophagoides pteronyssinus]; x * 40000-50000, mature mutant enzyme N52Q, SDS-PAGE under non-reducing conditions [Dermatophagoides pteronyssinus]; x * 35000-45000, mature wild-type enzyme, SDS-PAGE under non-reducing conditions [Dermatophagoides pteronyssinus]; x * 35000-45000, mature wild-type enzyme under reducing conditions [Dermatophagoides pteronyssinus]
Molecular weight: 24000 Da (x * 24000, mature mutant enzyme N52Q, SDS-PAGE under non-reducing conditions) [Dermatophagoides pteronyssinus]
Cloning: prepro-Der f1 [Dermatophagoides farinae]; wild-type and mutant enzyme N52Q, expression in Pichia pastoris [Dermatophagoides pteronyssinus]

Yasuhara, T.; Takai, T.; Yuuki, T.; Okudaira, H.; Okumura, Y. Biologically active recombinant forms of a major house dust mite group 1 allergen Der f 1 with full activities of both cysteine protease and IgE binding (2001), Clin. Exp. Allergy, 31, 116-124.
Organisms: Dermatophagoides farinae
Substrates and products: butyloxycarbonyl-Gln-Ala-Arg-7-amido-4-methylcoumarin + H2O -> butyloxycarbonyl-Gln-Ala-Arg + 7-amino-4-methylcoumarin; butyloxycarbonyl-Val-Leu-Lys-7-amido-4-methylcoumarin + H2O -> butyloxycarbonyl-Val-Leu-Lys + 7-amino-4-methylcoumarin
Post-translational modification: glycoprotein (the wild-type recombinant enzyme is more highly glycosylated than the native enzyme); proteolytic modification (the N-terminal sequences of the secreted proteins are determined to start from -59 or -78, downstream from the putative signal-cleavage site in the prosequence of Der f 1. Those of processed proteins are determined to start from -2 or 1, two residues upstream from or at the N-terminus of native Der f 1. The prosequence is removed autocatalytically by dialysis against acidic buffer)
Variants: N53Q (the proform of N53Q is efficiently secreted into culture supernatant and processed to be of almost the same molecular weight as native enzyme by treatment in acidic conditions)
Cloning: the preproforms of Der f 1 and a mutant N53Q, whose consensus motif for N-glycosylation is disrupted, are expressed in Pichia pastoris
Application: medicine (the efficient system to prepare active recombinant enzyme is useful for diagnosis and standardized allergen-specific immunotherapy for house dust mite allergy. The system would by a tool for analysis of IgE epitopes, determination of tertiary structure, allergen engineering for safer and more effective allergen-specific immunotherapy)

Shoji, H.; Shibuya, I.; Hirai, M.; Horiuchi, H.; Takagi, M. Production of recombinant Der f1 with the native IgE-binding activity using a baculovirus expression system (1997), Biosci. Biotechnol. Biochem., 61, 1668-1673.
Organisms: Dermatophagoides farinae
Post-translational modification: glycoprotein (GlcNAc is contained at the non-reducing terminus of the sugar chains of native Der f1 but not of lysylendopeptidase-treated reDEr f1 E(-1)K. Lysylendopeptidase-treated reDEr f1 E(-1)K reacts with Lens culinaris agglutinin but native Der f1 does not , suggesting that fucose is connected with GlcNAc, bound to an asparagine residue, but not of native Der f1)
Variants: lysylendopeptidase-treated reDER f1 E(-1)K shows some differences in protease activity and reactivity with lectins: GlcNAc is contained at the non-reducing terminus of the sugar chains of native Der f1 but not of lysylendopeptidase-treated reDEr f1 E(-1)K. Lysylendopeptidase-treated reDEr f1 E(-1)K reacts with Lens culinaris agglutinin but native Der f1 does not, suggesting that fucose is connected with GlcNAc, bound to an asparagine residue, but not of native Der f1. Their N-terminal amino acid and the IgE-binding activity are the same as those of the native one
Cloning: recombinant Der f1 that is produced using a baculovirus expression sytem contains pro-sequences of different length. Most of theses can be removed by acid treatment. The N-terminal amino acids of the acid-treated recombinant enzyme are uniform. A method for processing of the pro-sequence has been developed by producing reDer f1 E(-1)K with baculovirus expression system in which the carboxy terminal amino acid of the pro-sequence (glutamate) is replaced by lysine. Addition of lysylendopeptidase into the culture medium leads to processing of the pro-sequence of reDer f1 E(-1)K

Shoji, H.; Hanawa, M.; Shibuya, I.; Hirai, M.; Yasuhara, T.; Okumura, Y.; Yamakawa, H. Production of recombinant mite allergen Der f1 in insect cells and characterization of products (1996), Biosci. Biotechnol. Biochem., 60, 621-625.
Organisms: Dermatophagoides farinae
Post-translational modification: proteolytic modification (the presence of the pro-sequence is inhibitory to the IgE-binding activity of Der f1)
Subunits: x * 28000, SDS-PAGE
Molecular weight: 28000 Da (x * 28000, SDS-PAGE)
Cloning: production of recombinant enzyme in insect cells using a baculovirus expression system

Shoji, H.; Horiuchi, H.; Takagi, M. Production of recombinant Der f1 (a major mite allergen) by Aspergillus oryzae (1999), Biosci. Biotechnol. Biochem., 63, 703-709.
Organisms: Dermatophagoides farinae
Post-translational modification: proteolytic modification (the processed reDer f1 E(-1)K can be obtained after lysylendopeptidase and endoglycosidase Hf treatment)
Stability: most of the reDer f1 E(-1)K produced by the transformants is degraded when culture is shaken vigorously. The degradation of reDer f1 E(-1)K is suppressed when it is shaken gently
Cloning: DNA fragment encoding precursor-type recombinant Der f1 E(-1)K, which has the C-terminal amino acid of the pro-sequence, Glu, changed to Lys, expression in Aspergillus oryzae

Takahashi, K.; Takai, T.; Yasuhara, T.; Yuuki, T.; Ohtake, Y.; Yokota, T.; Okumura, Y. Production of enzymatically and immunologically active Der f1 in Escherichia coli (2000), Int. Arch. Allergy Immunol., 122, 108-114.
Organisms: Dermatophagoides farinae
Substrates and products: butyloxycarbonyl-Val-Leu-Lys-7-amido-4-methylcoumarin + H2O -> butyloxycarbonyl-Val-Leu-Lys + 7-amino-4-methylcoumarin (more efficiently hydrolyzed than N-succinyl-Ala-Pro-Ala-7-amido-4-methylcoumarin); mature recombinant enzyme shows the same IgE binding activity as the native enzyme; N-succinyl-Ala-Pro-Ala-7-amido-4-methylcoumarin -> N-succinyl-Ala-Pro-Ala + 7-amino-4-methylcoumarin; N-succinyl-Leu-Leu-Val-Tyr-7-amido-4-methylcoumarin -> N-succinyl-Leu-Leu-Val-Tyr + 7-amino-4-methylcoumarin (more efficiently hydrolyzed than N-succinyl-Ala-Pro-Ala-7-amido-4-methylcoumarin)
Source tissue: feces
Post-translational modification: proteolytic modification (the removal of the pro-sequence is necessary for the cysteine protease activity. Acid treatment of the renatured pro Der f1 results in the autocatalytic removal of the pro-sequence. The obtained mature form of Der f1 binds IgE in patient sera and induces the release of histamine from peripheral blood leukocytes equally to native Der f1)
Cloning: construction of an isopropyl-beta-D-thiogalactopyranoside-inducible expression plasmid to produce the pro-form of Der f1 in Escherichia coli

Takahashi, K.; Takai, T.; Yasuhara, T.; Yokota, T.; Okumura, Y. Effects of site-directed mutagenesis in the cysteine residues and the N-glycosylation motif in recombinant Der f1 on secretion and protease activity (2001), Int. Arch. Allergy Immunol., 124, 454-460.
Organisms: Dermatophagoides farinae
Substrates and products: butyloxycarbonyl-Val-Leu-Lys-7-amido-4-methylcoumarin + H2O -> butyloxycarbonyl-Val-Leu-Lys + 7-amino-4-methylcoumarin
Source tissue: culture medium (wild-type pro-Der f1 is secreted to culture medium of baculovirus-transfeceted SF9 cells, but pro-N53Q is not)
Post-translational modification: glycoprotein (N-glycosylation is essential for secretion in insect Sf9 cells but not in Pichia pastoris)
Variants: C104S/N53Q (proform of mutant enzyme is not efficiently secreted into culture medium); C118S/N53Q (proform of mutant enzyme is not efficiently secreted into culture medium); C32S/C72S/N63Q (proform of mutant enzyme is not efficiently secreted into culture medium); C32S/N53Q (proform of mutant enzyme is not efficiently secreted into culture medium); C35S/N53Q (proform of mutant enzyme is efficiently secreted into culture medium. The secreted pro-C35S/N53Q is converted to the mature form by treatment in acidic conditions. Cysteine protease activity of the processed C35S/N53Q is lower than that of native Der f1 but significantly higher than that of the proenzyme); C4S/N53Q (proform of mutant enzyme is not efficiently secreted into culture medium); C66S/C104S/N53Q (proform of mutant enzyme is not efficiently secreted into culture medium); C66S/N53Q (proform of mutant enzyme is not efficiently secreted into culture medium); C72S/N53Q (proform of mutant enzyme is not efficiently secreted into culture medium)
Cloning: wild-type pro-Der f1 is secreted to culture medium of baculovirus-transfeceted SF9 cells, pro-N53Q is not secreted in insect Sf9 cells although secreted in Pichia pastoris

Thomas, W.R.; Stewart, G.A.; Simpson, R.J.; Chua, K.Y.; Plozza, T.M.; Dilworth, R.J.; Nisbet, A.; Turner, K.J. Cloning and expression of DNA coding for the major house dust mite allergen Der p 1 in Escherichia coli (1988), Int. Arch. Allergy Appl. Immunol., 85, 127-129.
Organisms: Dermatophagoides pteronyssinus
Protein: DERP1 (P08176)
Cloning: expression in Escherichia coli

Gough, L.; Schulz, O.; Sewell, H.F.; Shakib, F. The cysteine protease activity of the major dust mite allergen Der p 1 selectively enhances the immunoglobulin E antibody response (1999), J. Exp. Med., 190, 1897-1902.
Organisms: Dermatophagoides pteronyssinus
Natural substrates and products: Der p 1 is the most immunodominant allergen involved in the expression of dust mite-specific immunoglobulin (Ig)E-mediated hypersensitivity. The proteolytic activity of Der p 1 is a major contributor to its allergenicity. Cysteine protease activity of Der p 1 enhances total IgE production
Substrates and products: CD25 + H2O -> ?
Activators (+): cysteine (the enzyme is completely dependent on preactivation with cysteine)
Inhibitors (-): E-64; iodoacetamide
Source tissue: feces

Schulz, O.; Sutton, B.J.; Beavil, R.L.; Shi, J.; Sewell, H.F.; Gould, H.J.; Laing, P.; Shakib, F. Cleavage of the low-affinity receptor for human IgE (CD23) by a mite cysteine protease: nature of the cleaved fragment in relation to the structure and function of CD23 (1997), Eur. J. Immunol., 27, 584-588.
Organisms: Dermatophagoides pteronyssinus
Substrates and products: CD23 + H2O -> ? (CD23 is a calcium-dependent type II integral membrane protein. CD23 from the surface of cultured human B cells is cleaved at two sites: Ser155-Ser156 and Glu298-Ser299 to produce a 17000 Da fragment containing the lectin domain and only part of the C-terminal tail. No such effect is demonstrable with mouse CD23)

Schulz, O.; Laing, P.; Sewell, H.F.; Shakib, F. Der p I, a major allergen of the house dust mite, proteolytically cleaves the low-affinity receptor for human IgE (CD23) (1995), Eur. J. Immunol., 25, 3191-3194.
Organisms: Dermatophagoides pteronyssinus
Natural substrates and products: CD23 + H2O -> ? (Der p 1 in addition to being highly immunogenic may up-regulate IgE synthesis by virtue of its ability to cleave CD23)
Substrates and products: CD23 + H2O -> ? (cleaves CD23 from the surface of cultured human B cells. The cleavage of the receptor from the B cell sulface is associated with a parallel increase in soluble CD23)

Shakib, F.; Gough, L. The proteolytic activity of Der p 1 selectively enhances IgE synthesis: a link between allergenicity and cysteine protease activity (2000), Clin. Exp. Allergy, 30, 751-752.
Organisms: Dermatophagoides pteronyssinus
Natural substrates and products: cysteine protease activity of Der p 1 enhances total IgE production, apart from increasing Der p 1-specific IgE. This allergen may play a central role in destabilizing the micro-environment within target tissues to one that is pro-allergic, and thus aid in the initiation and propagation of the allergic cascade

John, R.J.; Rusznak, C.; Ramjee, M.; Lamont, A.G.; Abrahamson, M.; Hewitt, E.L. Functional effects of the inhibition of the cysteine protease activity of the major house dust mite allergen Der p 1 by a novel peptide-based inhibitor (2000), Clin. Exp. Allergy, 30, 784-793.
Organisms: Dermatophagoides pteronyssinus
Substrates and products: 2-aminobenzoic acid-Val-Ala-Nle-Ser-(3-nitro)-tyrosinyl-aspartamide + H2O -> ?; CD23 + H2O -> ?
Inhibitors (-): cystatin A; cystatin C; cystatin D; cystatin E/M; E-64; PTL11028 (a highly potent and specific inhibitor, being effective against both purified protease and Der p 1 within HDM extract)
Ki: 0.000000005 mM for cystatin A (pH 8.3); 0.0000148 mM for cystatin E/M (pH 8.3); 0.0000279 mM for cystatin C (pH 8.3); 0.00126 mM for cystatin D (pH 8.3)
KM: 0.003 mM for 2-aminobenzoic acid-Val-Ala-Nle-Ser-(3-nitro)-tyrosinyl-aspartamide (pH 8.3)
kcat: 0.2 s-1 for 2-aminobenzoic acid-Val-Ala-Nle-Ser-(3-nitro)-tyrosinyl-aspartamide (pH 8.3)

Takai, T.; Kato, T.; Sakata, Y.; Yasueda, H.; Izuhara, K.; Okumura, K.; Ogawa, H. Recombinant Der p 1 and Der f 1 exhibit cysteine protease activity but no serine protease activity (2005), Biochem. Biophys. Res. Commun., 328, 944-952.
Organisms: Dermatophagoides pteronyssinus
Protein: house dust mite
Substrates and products: butyloxycarbonyl-Gln-Ala-Arg-MCA + H2O -> butyloxycarbonyl-Gln-Ala-Arg + 7-amino-4-methylcoumarin; butyloxycarbonyl-Gln-Gly-Arg-MCA + H2O -> butyloxycarbonyl-Gln-Gly-Arg + 7-amino-4-methylcoumarin; butyloxycarbonyl-Phe-Ser-Arg-MCA + H2O -> butyloxycarbonyl-Phe-Ser-Arg + 7-amino-4-methylcoumarin; butyloxycarbonyl-Val-Leu-Lys-MCA + H2O -> butyloxycarbonyl-Val-Leu-Lys + 7-amino-4-methylcoumarin; succinyl-Leu-Leu-Val-Tyr-MCA + H2O -> succinyl-Leu-Leu-Val-Tyr + 7-amino-4-methylcoumarin
Cofactors: dithiothreitol dependent proteolytic activity
Inhibitors (-): E-64 (irreversible inhibition, cysteine protease-specific); not inhibited by AEBSF
Variants: N52Q (mutant without glycosylation)
Cloning: preparation described elsewhere, proform secreted in Pichia pastoris culture supernatant and converted into their prosequence-removed mature form, recombinant protein exhibits cysteine protease activity but no serine protease activity
Purification: proform secreted in Pichia pastoris culture supernatant and converted into their prosequence-removed mature form, anion exchange column and gel filtration
Application: medicine (involved in the pathogenesis of allergy)
Names used: Der p1; mite major group 1 allergens

Kauffman Henk , K.H.; Tamm Michae, T.M.; Timmerman J. Andre , T.J.; Borger Pete, B.P. House dust mite major allergens Der p 1 and Der p 5 activate human airway-derived epithelial cells by protease-dependent and protease-independent mechanisms (2006), Clin. Mol. Allergy, 4, 5-5.
Organisms: Dermatophagoides pteronyssinus
Substrates and products: house dust mite major allergens Der p 1 and Der p 5 activate human airway-derived epithelial cells by protease-dependent and protease-independent mechanisms
Activators (+): Der p 1 dose-dependently increase the production of IL-6 and IL-8, can be blocked by heat treatment and cell desquamation
Inhibitors (-): E-64 (trans-epoxysuccinyl L-leucylamido (4-guanidine) butane, 0.01 mM, complete inhibition of interleukine production in A549 epithelial cells)
Cloning: recDer p 1
Purification: affinity chromatography
Application: medicine (induces biological responses in a human airway-derived epithelial cell line)
Names used: allergen Der p 1; Der p 1; house dust mite allergens (HDM)

Takai, T.; Kato, T.; Ota, M.; Yasueda, H.; Kuhara, T.; Okumura, K.; Ogawa, H. Recombinant Der p 1 and Der f 1 with in vitro enzymatic activity to cleave human CD23, CD25 and alpha1-antitrypsin, and in vivo IgE-eliciting activity in mice (2005), Int. Arch. Allergy Immunol., 137, 194-200.
Organisms: Dermatophagoides farinae, Dermatophagoides pteronyssinus
Substrates and products: alpha1-antitrypsin + H2O -> ? (recombinant Der p 1 previously activated with L-cysteine or DTT) [Dermatophagoides pteronyssinus]; Azocoll + H2O -> ? [Dermatophagoides pteronyssinus]; Azocoll + H2O -> ? (collagen substrate, Der f 1-N53Q proteolytically active) [Dermatophagoides farinae]; butyloxycarbonyl-Gln-Ala-Arg-7-amido-4-methylcoumarin + H2O -> butyloxycarbonyl-Gln-Ala-Arg + 7-amino-4-methylcoumarin (short synthetic substrate) [Dermatophagoides farinae]; CD23 + H2O -> ? (low-affinity IgE receptor) [Dermatophagoides pteronyssinus]; CD25 + H2O -> ? (alpha-subunit of the IL-2 receptor) [Dermatophagoides pteronyssinus]; human alpha1-antitrypsin + H2O -> ? (cleaved by Der f 1-N53Q but not without its activation) [Dermatophagoides farinae]; human CD23 + H2O -> ? (cleaved by Der f 1-N53Q and natural Der f 1 on the cell surface in a time- and dose dependent manner) [Dermatophagoides farinae]; human CD25 + H2O -> ? (cleaved by Der f 1-N53Q and natural Der f 1 on the cell surface in a time- and dose dependent manner) [Dermatophagoides farinae]; N-tert-butoxycarbonyl-Gln-Ala-Arg-7-amido-4-methylcoumarin + H2O -> N-tert-butoxycarbonyl-Gln-Ala-Arg + 7-amino-4-methylcoumarin [Dermatophagoides pteronyssinus]
Inhibitors (-): E-64 (cysteine protease specific inhibitor) [Dermatophagoides farinae]; E-64 (cysteine protease-specific inhibitor, complete inhibition) [Dermatophagoides pteronyssinus]
Variants: mutant Der f 1-N53Q, in which the N-glycosylation motif within the mature sequence is disrupted [Dermatophagoides farinae]; N52Q (mutant with disrupted N-glycosylation motif in the prodomain, lower productivity) [Dermatophagoides pteronyssinus]
Cloning: recombinant proforms secreted into culture supernatant of Pichia pastoris cells and converted into prosequence-removed mature form Der p 1-WT [Dermatophagoides pteronyssinus]
Purification: mature form purified by anion exchange and gel filtration chromatography [Dermatophagoides farinae]
Application: medicine (proteolytic activity in pathogenesis of allergens) [Dermatophagoides pteronyssinus]; medicine (Der f 1 is one of the most potent indoor allergens from house dust mites, shows IgE-eliciting activity in mice, recombinant DER f 1-N53Q will be a useful tool as alternatives to the natural Der f1 for in vitro and in vivo analyses) [Dermatophagoides farinae]
Names used: Der f 1 [Dermatophagoides farinae]; Der p 1 [Dermatophagoides pteronyssinus]; major house dust mite allergen [Dermatophagoides pteronyssinus]

Takai, T.; Mizuuchi, E.; Kikuchi, Y.; Nagamune, T.; Okumura, K.; Ogawa, H. Glycosylation of recombinant proforms of major house dust mite allergens Der p 1 and Der f 1 decelerates the speed of maturation (2006), Int. Arch. Allergy Immunol., 139, 181-187.
Organisms: Dermatophagoides pteronyssinus
Post-translational modification: glycoprotein (N-glycosylation of the prosequences decelerated the maturation. Systems using Pro-Der p 1 without the prodomain glycosylation are useful for the efficient preparation of a recombinant mature allergen)
Variants: N52Q (mutant with disrupted N-glycosylation motif in the prodomain, decreases the productivity and accelerates the maturation)
Cloning: expression and maturation of prepro-Der p 1 and its mutants in Pichia pastoris. Maturation systems using Pro-Der p 1 without the prodomain glycosylation are useful for the efficient preparation of a recombinant mature allergen; expression in Pichia pastoris
Purification: culture supernatants recovered, buffer exchange by gel filtration, equilibration with 100 mM sodium acetate buffer (pH 4)
Application: diagnostics (maturation systems using Pro-Der p 1 without the prodomain glycosylation are useful for the efficient preparation of a recombinant mature allergen); medicine (allergen is associated with allergic diseases such as bronchial asthma, rhinitis, and atopic dermatitis)
Names used: Der p 1; major house dust mite allergen

Wong, C.K.; Li, M.L.; Wang, C.B.; Ip, W.K.; Tian, Y.P.; Lam, C.W. House dust mite allergen Der p 1 elevates the release of inflammatory cytokines and expression of adhesion molecules in co-culture of human eosinophils and bronchial epithelial cells (2006), Int. Immunol., 18, 1327-1335.
Organisms: Dermatophagoides pteronyssinus
Activators (+): Der p 1 induce the release of IL-1beta, IL-6, IL-10, tumor necrosis factor-alpha and granulocyte macrophage colony-stimulating factor from eosinophils, surface expression of CD18 and ICAM-1, can activate NK-KB, AP-1 activity and p38 MAPK in BEAS-2B cells and eosinophils alone and in co-culture
Application: medicine (induces biological responses in a human airway-derived epithelial cell line)
Names used: Der p 1

Takai, T.; Kato, T.; Yasueda, H.; Okumura, K.; Ogawa, H. Analysis of the structure and allergenicity of recombinant pro- and mature Der p 1 and Der f 1: Major conformational IgE epitopes blocked by prodomains (2005), J. Allergy Clin. Immunol., 115, 555-563.
Organisms: Dermatophagoides farinae, Dermatophagoides pteronyssinus
Variants: mutant Der f 1-N53Q, in which the N-glycosylation motif within the mature sequence is disrupted [Dermatophagoides farinae]; N52Q (mutant with disrupted N-glycosylation motif in the prodomain, lower productivity) [Dermatophagoides pteronyssinus]
Subunits: monomer (SDS-PAGE) [Dermatophagoides farinae]; monomer (1 * 17000-18000, gel filtration and SDS-PAGE) [Dermatophagoides pteronyssinus]
Molecular weight: 17000 Da (Der f 1-N53Q, gel filtration) [Dermatophagoides farinae]; 17000-18000 Da (recombinant form without N-glycosylation, gel filtration) [Dermatophagoides pteronyssinus]; 18000 Da (natural Der f 1, gel filtration) [Dermatophagoides farinae]; 25000 Da (nature form, gel filtration) [Dermatophagoides pteronyssinus]
Cloning: recombinant proforms secreted into culture supernatant of Pichia pastoris cells and converted into prosequence-removed mature form Der p 1-WT [Dermatophagoides pteronyssinus]; recombinant proforms were secreted into the culture of Pichia pastoris transfectant cells and converted into the prosequence-removed mature forms by means of dialysis against an acidic buffer [Dermatophagoides farinae]
Purification: anion exchange and gel filtration [Dermatophagoides pteronyssinus]; mature forms were purified by anion-exchange and gel filtration chromatography, proforms were purified by means of the same methods as the mature forms but without activation by dialysis against acidic buffer, natural Der f 1 was purified from whole culture extracts of Dermatophagoides farinae [Dermatophagoides farinae]
Application: medicine (allergen is associated with allergic diseases such as bronchial asthma, rhinitis, and atopic dermatitis) [Dermatophagoides pteronyssinus]; medicine (prodomains of Der f 1 reduce allergenicity, decreased activity of the proforms in inhibiting IgE binding, proforms exhibit different secondary structures than the mature forms, major conformational IgE epitopes commonly found in a broad population of patients exist within the 2 regions blocked by the prosegments, results basis for allergen standardization and design of safer and more effective allergen vaccines) [Dermatophagoides farinae]
Names used: Der f 1 [Dermatophagoides farinae]; Der p 1 [Dermatophagoides pteronyssinus]; major house dust mite allergen [Dermatophagoides pteronyssinus]

Pichavant, M.; Charbonnier, A.; Taront, S.; Brichet, A.; Wallaert, B.; Pestel, J.; Tonnel, A.; Gosset, P. Asthmatic bronchial epithelium activated by the proteolytic allergen Der p 1 increases selective dendritic cell recruitment (2005), J. Allergy Clin. Immunol., 115, 771-778.
Organisms: Dermatophagoides pteronyssinus
Activators (+): Der p 1 induces chemokine production (CXCL8, CXCL10, CCL2, CCL5 and CCL20) by bronchial epithelial cells BEAS-2B and BECs from nonatopic controls through protease-activated receptor (PAR)-2 cleavage
Inhibitors (-): E-64 (cysteine protease-specific inhibitor)
Names used: Der p 1

de Halleux, S.; Stura, E.; VanderElst, L.; Carlier, V.; Jacquemin, M.; Saint-Remy, J. Three-dimensional structure and IgE-binding properties of mature fully active Der p 1, a clinically relevant major allergen (2006), J. Allergy Clin. Immunol., 117, 571-576.
Organisms: Dermatophagoides pteronyssinus
Protein: DERP1 (P08176)
Substrates and products: N-tert-butoxycarbonyl-Gln-Ala-Arg-7-amido-4-methylcoumarin + H2O -> N-tert-butoxycarbonyl-Gln-Ala-Arg + 7-amino-4-methylcoumarin
Inhibitors (-): 4-(2-aminoethyl) benzenesulfonyl fluoride; benzamidine; E-64 (cysteine protease-specific inhibitor, 0.1 mM, complete inhibition); phenylmethanesulfonyl fluoride
Variants: N52Q (mutant with disrupted N-glycosylation motif in the prodomain)
Crystal structure: 4°C, 45% monomethyl polyethylene glycole 5000 or 2000 in 50 mM sodium acetate (pH 5.5), 1.9 A resolution, typical papain-family fold, exhibits a magnesium binding site
Cloning: expression in Pichia pastoris X-33
Purification: dialysis, cationic exchange on SP-Sepharose, recombinant Der p 1 dialysis, benzamidine column, dialysis
Application: medicine (affects individuals with allergy, resulting in rhinitis, asthma and/or atopic dermatitits)
Names used: Der p 1; major house dust mite allergen

Adam, E.; Hansen, K.K.; Astudillo, O.F.; Coulon, L.; Bex, F.; Duhant, X.; Jaumotte, E.; Hollenberg, M.D.; Jacquet, A. The house dust mite allergen Der p 1, unlike Der p 3, stimulates the expression of interleukin-8 in human airway epithelial cells via a proteinase-activated receptor-2-independent mechanism (2006), J. Biol. Chem., 281, 6910-6923.
Organisms: Dermatophagoides pteronyssinus
Natural substrates and products: the house dust mite allergen Der p 1 stimulates the expression of interleukin-8 in human airway epithelial cells via a proteinase-activated receptor-2-independent mechanism
Substrates and products: N-tert-butoxycarbonyl-Gln-Ala-Arg-7-amido-4-methylcoumarin + H2O -> N-tert-butoxycarbonyl-Gln-Ala-Arg + 7-amino-4-methylcoumarin
Activators (+): Der p 1 stimulates the expression of Interleukin-8 in human pulmonary epithelial cells via the ERK1/2 signaling pathway
Cloning: recombinant ProDer p 1 from CHO cells
Purification: immunoaffinity chromatography using immobilized 4C1 anti-Der p 1 monoclonal antibody
Application: medicine (induces biological responses in a human airway-derived epithelial cell line)
Names used: allergen Der p; Der p 1; house dust mite allergen

Tempels-Pavlica, Z.; Oosting, A.J.; Terreehorst, I.; van Wijk, R.G.; Bruijnzeel-Koomen, C.A.; de Monchy, J.G.; Aalberse, R.C. Differential effect of mattress covers on the level of Der p 1 and Der f 1 in dust (2004), Clin. Exp. Allergy, 34, 1444-1447.
Organisms: Dermatophagoides farinae
Application: medicine (contribution of Der f 1 is particularly relevant in the mattresses and much less so in floor dust from the bedroom or living room, mattress covers (Goratex bedding system) seem to be an obvious option for lowering allergen exposure in sensitized individuals, geographical differences in prevelance of Dermatophagoides farinae in the Netherlands)
Names used: Der f 1

Kato, T.; Takai, T.; Mitsuishi, K.; Okumura, K.; Ogawa, H. Cystatin A inhibits IL-8 production by keratinocytes stimulated with Der p 1 and Der f 1: biochemical skin barrier against mite cysteine proteases (2005), J. Allergy Clin. Immunol., 116, 169-176.
Organisms: Dermatophagoides farinae
Substrates and products: Azocoll + H2O -> ? (collagen substrate); butyloxycarbonyl-Gln-Ala-Arg-7-amido-4-methylcoumarin + H2O -> ?; human CD23 + H2O -> ? (human low-affinity IgE receptor); human CD25 + H2O -> ? (alpha subunit of the human IL-2 receptor)
Inhibitors (-): cystatin A (sweat inhibitor, upregulation of IL-8 secretion by stimulation of human keratinocytes by Der f 1 is blocked)
Application: medicine (cystatin A produced by keratinocytes is the dominant biochemical skin barrier against mite cysteine proteases)
Names used: Der f 1